Relations of Homo sapiens SAFB2 in Comparative Toxicogenomics Database, through Pathway Commons
Pathway Commons computed the links between genes from records about chemicals. Many just mean that two genes share a chemical or a treatment in the cited papers.

SAFB2 has its expression controlled by FGF2 [PMID 37664457].
SAFB2 has its state changed by OGA.
SAFB2 is affected by (+)-catechin [PMID 24763279]; (-)-epigallocatechin 3-gallate [PMID 22079256]; CGP 52608 [PMID 28238834]; FR900359 [PMID 37730182]; Resveratrol [PMID 23557933]; Selenium [PMID 19244175]; aflatoxin B1 [PMID 28458013]; aristolochic acid A [PMID 33212167]; arsenite(3-) [PMID 23974009]; benzo[a]pyrene [PMID 27901495]; bisphenol A [PMID 37567409]; caffeine [PMID 35688186]; coumarin [PMID 35688186]; doxorubicin [PMID 29803840]; enzyme inhibitor [PMID 23301498]; ivermectin [PMID 32959892]; ozone [PMID 35430440]; potassium chromate [PMID 22079256]; quercetin [PMID 21632981, 35688186]; ribonucleotide; urethane [PMID 28818685]; valproic acid [PMID 23179753, 25979313].
SAFB2 is in a complex with RORA.